EC 2.5.1.58, protein farnesyltransferase (SABIO-RK enzyme)
Other names: farnesyl-diphosphate:protein-cysteine farnesyltransferase; FTase
Class: Transferases > Transferring alkyl or aryl groups, other than methyl groups > Transferring alkyl or aryl groups, other than methyl groups

Reactions measured:
- trans,trans-Farnesyl diphosphate + Protein cysteine <-> Diphosphate + S-Farnesyl protein
- Protein cysteine + Farnesyl monophosphate <-> Phosphate + S-Farnesyl protein